Causal activity model. Organism: Homo sapiens, Salmonella enterica subsp. enterica serovar Typhimurium str. LT2.

1. receptor ligand activity, enabled by fliC [direct assay: PMID 14625549]
   input: TLR5 [PMID 14625549]
   occurs in: extracellular region [PMID 14625549]
   directly positively regulates (+) step 2 (TLR5 pattern recognition receptor activity) [direct assay: PMID 14625549]
2. pattern recognition receptor activity, enabled by TLR5 [direct assay: PMID 14625549]
   input: MYD88 [PMID 16751103]
   occurs in: plasma membrane [PMID 24778236]
   part of: toll-like receptor 5 signaling pathway [PMID 14625549]
   directly positively regulates (+) step 3 (MYD88 signaling adaptor activity) [direct assay: PMID 14625549]
3. signaling adaptor activity, enabled by MYD88 [direct assay: PMID 16751103]
   occurs in: plasma membrane [PMID 16751103]
   part of: toll-like receptor 5 signaling pathway [PMID 16751103]

Gene products: MYD88, TLR5, fliC

Model: Bacterial flagellin recognition by TLR5 (Human)